# PERIOSTIN signalling
Organism: Mus musculus
Source: CellChatDB v2

Ligand -> receptor pairs (+ joins subunits):
1. Postn -> Itgav+Itgb3 (secreted signaling; PMID 26721738)
2. Postn -> Itgav+Itgb5 (secreted signaling; PMID 26721738)

Ligand-side genes: Postn (Periostin)
Receptor genes: Itgav (Integrin alpha-V); Itgb3 (Integrin beta-3); Itgb5 (Integrin beta-5)